Glycerophospholipid Metabolism in Escherichia coli str. K-12 substr. MG1655 (part 2 of 2)
Subsystem of iJO1366, a genome-scale metabolic model of Escherichia coli str. K-12 substr. MG1655. It holds 246 reactions and 24 genes.

124. 2-acyl-glycerophospho-ethanolamine acyltransferase (n-C18:1)
   2-Acyl-sn-glycero-3-phosphoethanolamine (n-C18:1) + ATP + Octadecenoate (n-C18:1) → AMP + Phosphatidylethanolamine (dioctadec-11-enoyl, n-C18:1) + Diphosphate  (cytosol)
   Genes: aas [b2836]

125. 2-acyl-glycerophospho-glycerol acyltransferase (n-C18:1)
   2-Acyl-sn-glycero-3-phosphoglycerol (n-C18:1) + ATP + Octadecenoate (n-C18:1) → AMP + Phosphatidylglycerol (dioctadec-11-enoyl, n-C18:1) + Diphosphate  (cytosol)
   Genes: aas [b2836]

126. Aldose reductase (acetol)
   Acetol cytosol + H+ + NADH → (R)-Propane-1,2-diol + NAD+  (cytosol)
   Genes: gldA [b3945]

127. Glycerophosphodiester phosphodiesterase (Glycerophosphocholine), EC 3.1.4.46, 3.1.4.2
   Sn-Glycero-3-phosphocholine + H2O → Choline + Glycerol 3-phosphate + H+  (cytosol)
   Genes: ugpQ [b3449]

128. Glycerophosphodiester phosphodiesterase (Glycerophosphocholine), EC 3.1.4.46, 3.1.4.2
   Sn-Glycero-3-phosphocholine + H2O → Choline + Glycerol 3-phosphate + H+  (periplasm)
   Genes: glpQ [b2239]

129. Glycerophosphodiester phosphodiesterase (Glycerophosphoserine), EC 3.1.4.46
   Glycerophosphoserine + H2O → Glycerol 3-phosphate + H+ + L-Serine  (cytosol)
   Genes: ugpQ [b3449]

130. Glycerophosphodiester phosphodiesterase (Glycerophosphoserine), EC 3.1.4.46
   Glycerophosphoserine + H2O → Glycerol 3-phosphate + H+ + L-Serine  (periplasm)
   Genes: glpQ [b2239]

131. Glycerophosphodiester phosphodiesterase (Glycerophosphoinositol), EC 3.1.4.44
   Sn-Glycero-3-phospho-1-inositol + H2O → Glycerol 3-phosphate + H+ + Myo-Inositol  (cytosol)
   Genes: ugpQ [b3449]

132. Glycerophosphodiester phosphodiesterase (Glycerophosphoinositol), EC 3.1.4.44
   Sn-Glycero-3-phospho-1-inositol + H2O → Glycerol 3-phosphate + H+ + Myo-Inositol  (periplasm)
   Genes: glpQ [b2239]

133. Lysophospholipase L2 (2-acylglycerophosphotidate, n-C12:0), EC 3.1.1.5
   2-dodecanoyl-sn-glycerol 3-phosphate + H2O → Dodecanoate (n-C12:0) + Glycerol 3-phosphate + 2 H+  (cytosol)
   Genes: pldB [b3825]

134. Lysophospholipase L2 (2-acylglycerophosphotidate, n-C14:0), EC 3.1.1.5
   2-tetradecanoyl-sn-glycerol 3-phosphate + H2O → Glycerol 3-phosphate + 2 H+ + Tetradecanoate (n-C14:0)  (cytosol)
   Genes: pldB [b3825]

135. Lysophospholipase L2 (2-acylglycerophosphotidate, n-C14:1), EC 3.1.1.5
   2-tetradec-7-enoyl-sn-glycerol 3-phosphate + H2O → Glycerol 3-phosphate + 2 H+ + Tetradecenoate (n-C14:1)  (cytosol)
   Genes: pldB [b3825]

136. Lysophospholipase L2 (2-acylglycerophosphotidate, n-C16:0), EC 3.1.1.5
   2-hexadecanoyl-sn-glycerol 3-phosphate + H2O → Glycerol 3-phosphate + 2 H+ + Hexadecanoate (n-C16:0)  (cytosol)
   Genes: pldB [b3825]

137. Lysophospholipase L2 (2-acylglycerophosphotidate, n-C16:1)
   2-hexadec-9-enoyl-sn-glycerol 3-phosphate + H2O → Glycerol 3-phosphate + 2 H+ + Hexadecenoate (n-C16:1)  (cytosol)
   Genes: pldB [b3825]

138. Lysophospholipase L2 (2-acylglycerophosphotidate, n-C18:0), EC 3.1.1.5
   2-octadecanoyl-sn-glycerol 3-phosphate + H2O → Glycerol 3-phosphate + 2 H+ + Octadecanoate (n-C18:0)  (cytosol)
   Genes: pldB [b3825]

139. Lysophospholipase L2 (2-acylglycerophosphotidate, n-C18:1)
   2-octadec-11-enoyl-sn-glycerol 3-phosphate + H2O → Glycerol 3-phosphate + 2 H+ + Octadecenoate (n-C18:1)  (cytosol)
   Genes: pldB [b3825]

140. Lysophospholipase L2 (2-acylglycerophosphoethanolamine, n-C12:0)
   2-Acyl-sn-glycero-3-phosphoethanolamine (n-C12:0) + H2O → Dodecanoate (n-C12:0) + Sn-Glycero-3-phosphoethanolamine + H+  (cytosol)
   Genes: pldB [b3825]

141. Lysophospholipase L2 (2-acylglycerophosphoethanolamine, n-C14:0)
   2-Acyl-sn-glycero-3-phosphoethanolamine (n-C14:0) + H2O → Sn-Glycero-3-phosphoethanolamine + H+ + Tetradecanoate (n-C14:0)  (cytosol)
   Genes: pldB [b3825]

142. Lysophospholipase L2 (2-acylglycerophosphoethanolamine, n-C14:1)
   2-Acyl-sn-glycero-3-phosphoethanolamine (n-C14:1) + H2O → Sn-Glycero-3-phosphoethanolamine + H+ + Tetradecenoate (n-C14:1)  (cytosol)
   Genes: pldB [b3825]

143. Lysophospholipase L2 (2-acylglycerophosphoethanolamine, n-C16:0), EC 3.1.1.5
   2-Acyl-sn-glycero-3-phosphoethanolamine (n-C16:0) + H2O → Sn-Glycero-3-phosphoethanolamine + H+ + Hexadecanoate (n-C16:0)  (cytosol)
   Genes: pldB [b3825]

144. Lysophospholipase L2 (2-acylglycerophosphoethanolamine, n-C16:1)
   2-Acyl-sn-glycero-3-phosphoethanolamine (n-C16:1) + H2O → Sn-Glycero-3-phosphoethanolamine + H+ + Hexadecenoate (n-C16:1)  (cytosol)
   Genes: pldB [b3825]

145. Lysophospholipase L2 (2-acylglycerophosphoethanolamine, n-C18:0), EC 3.1.1.5
   2-Acyl-sn-glycero-3-phosphoethanolamine (n-C18:0) + H2O → Sn-Glycero-3-phosphoethanolamine + H+ + Octadecanoate (n-C18:0)  (cytosol)
   Genes: pldB [b3825]

146. Lysophospholipase L2 (2-acylglycerophosphoethanolamine, n-C18:1)
   2-Acyl-sn-glycero-3-phosphoethanolamine (n-C18:1) + H2O → Sn-Glycero-3-phosphoethanolamine + H+ + Octadecenoate (n-C18:1)  (cytosol)
   Genes: pldB [b3825]

147. Lysophospholipase L2 (2-acylglycerophosphoglycerol, n-C12:0)
   2-Acyl-sn-glycero-3-phosphoglycerol (n-C12:0) + H2O → Dodecanoate (n-C12:0) + Glycerophosphoglycerol + H+  (cytosol)
   Genes: pldB [b3825]

148. Lysophospholipase L2 (2-acylglycerophosphoglycerol, n-C14:0)
   2-Acyl-sn-glycero-3-phosphoglycerol (n-C14:0) + H2O → Glycerophosphoglycerol + H+ + Tetradecanoate (n-C14:0)  (cytosol)
   Genes: pldB [b3825]

149. Lysophospholipase L2 (2-acylglycerophosphoglycerol, n-C14:1)
   2-Acyl-sn-glycero-3-phosphoglycerol (n-C14:1) + H2O → Glycerophosphoglycerol + H+ + Tetradecenoate (n-C14:1)  (cytosol)
   Genes: pldB [b3825]

150. Lysophospholipase L2 (2-acylglycerophosphoglycerol, n-C16:0)
   2-Acyl-sn-glycero-3-phosphoglycerol (n-C16:0) + H2O → Glycerophosphoglycerol + H+ + Hexadecanoate (n-C16:0)  (cytosol)
   Genes: pldB [b3825]

151. Lysophospholipase L2 (2-acylglycerophosphoglycerol, n-C16:1)
   2-Acyl-sn-glycero-3-phosphoglycerol (n-C16:1) + H2O → Glycerophosphoglycerol + H+ + Hexadecenoate (n-C16:1)  (cytosol)
   Genes: pldB [b3825]

152. Lysophospholipase L2 (2-acylglycerophosphoglycerol, n-C18:0)
   2-Acyl-sn-glycero-3-phosphoglycerol (n-C18:0) + H2O → Glycerophosphoglycerol + H+ + Octadecanoate (n-C18:0)  (cytosol)
   Genes: pldB [b3825]

153. Lysophospholipase L2 (2-acylglycerophosphoglycerol, n-C18:1)
   2-Acyl-sn-glycero-3-phosphoglycerol (n-C18:1) + H2O → Glycerophosphoglycerol + H+ + Octadecenoate (n-C18:1)  (cytosol)
   Genes: pldB [b3825]

154. Phospholipase A1 (phosphatidylethanolamine, n-C18:1) (periplasm)
   H2O + Phosphatidylethanolamine (dioctadec-11-enoyl, n-C18:1) → 2-Acyl-sn-glycero-3-phosphoethanolamine (n-C18:1) + H+ + Octadecenoate (n-C18:1)  (periplasm)
   Genes: pldA [b3821]

155. Phosphatidylglycerol phosphate phosphatase (periplasm, n-C14:0), EC 3.1.3.27
   H2O + Phosphatidylglycerophosphate (didodecanoyl, n-C12:0) → Phosphatidylglycerol (didodecanoyl, n-C12:0) + Phosphate  (periplasm)
   Genes: pgpA [b0418] or pgpB [b1278]

156. Cardiolipin synthase (periplasmic, n-C12:0)
   2 Phosphatidylglycerol (didodecanoyl, n-C12:0) ⇌ Cardiolipin (tetradodecanoyl, n-C12:0) + Glycerol  (periplasm)
   Genes: clsB [b0789] or clsA [b1249]

157. Cardiolipin hydrolase (periplasm, n-C12:0)
   Cardiolipin (tetradodecanoyl, n-C12:0) + H2O → H+ + 1,2-didodecanoyl-sn-glycerol 3-phosphate + Phosphatidylglycerol (didodecanoyl, n-C12:0)  (periplasm)

158. Phosphatidate phosphatase (periplasmic, n-C12:0)
   H2O + 1,2-didodecanoyl-sn-glycerol 3-phosphate → 1,2-Diacyl-sn-glycerol (didodecanoyl, n-C12:0) + Phosphate  (periplasm)
   Genes: pgpB [b1278]

159. Phospholipase A2 (phosphatidate, n-C12:0) (periplasm), EC 3.1.1.4
   H2O + 1,2-didodecanoyl-sn-glycerol 3-phosphate → 1-dodecanoyl-sn-glycerol 3-phosphate + Dodecanoate (n-C12:0) + H+  (periplasm)
   Genes: pldA [b3821]

160. Lysophospholipase L1 (2-acylglycerophosphotidate, n-C12:0) (periplasm), EC 3.1.1.5
   1-dodecanoyl-sn-glycerol 3-phosphate + H2O → Dodecanoate (n-C12:0) + Glycerol 3-phosphate + H+  (periplasm)
   Genes: tesA [b0494]

161. Phospholipase A1 (phosphatidate, n-C12:0) (periplasm), EC 3.1.1.32
   H2O + 1,2-didodecanoyl-sn-glycerol 3-phosphate → 2-dodecanoyl-sn-glycerol 3-phosphate + Dodecanoate (n-C12:0)  (periplasm)
   Genes: pldA [b3821]

162. Phospholipase A1 (phosphatidylglycerol, n-C12:0) (periplasm)
   H2O + Phosphatidylglycerol (didodecanoyl, n-C12:0) → 2-Acyl-sn-glycero-3-phosphoglycerol (n-C12:0) + Dodecanoate (n-C12:0) + H+  (periplasm)
   Genes: pldA [b3821]

163. Phospholipase A2 (phosphatidylglycerol, n-C12:0) (periplasm)
   H2O + Phosphatidylglycerol (didodecanoyl, n-C12:0) → 1-Acyl-sn-glycero-3-phosphoglycerol (n-C12:0) + Dodecanoate (n-C12:0) + H+  (periplasm)
   Genes: pldA [b3821]

164. Lysophospholipase L1 (2-acylglycerophosphoglycerol, n-C12:0) (periplasm)
   1-Acyl-sn-glycero-3-phosphoglycerol (n-C12:0) + H2O → Dodecanoate (n-C12:0) + Glycerophosphoglycerol + H+  (periplasm)
   Genes: tesA [b0494]

165. Glycerophosphodiester phosphodiesterase (Glycerophosphoglycerol), EC 3.1.4.46
   Glycerophosphoglycerol + H2O → Glycerol 3-phosphate + Glycerol + H+  (periplasm)
   Genes: glpQ [b2239]

166. Cardiolipin synthase (periplasmic, n-C14:0)
   2 Phosphatidylglycerol (ditetradecanoyl, n-C14:0) ⇌ Cardiolipin (tetratetradecanoyl, n-C14:0) + Glycerol  (periplasm)
   Genes: clsA [b1249] or clsB [b0789]

167. Cardiolipin hydrolase (periplasm, n-C14:0)
   Cardiolipin (tetratetradecanoyl, n-C14:0) + H2O → H+ + 1,2-ditetradecanoyl-sn-glycerol 3-phosphate + Phosphatidylglycerol (ditetradecanoyl, n-C14:0)  (periplasm)

168. Phosphatidate phosphatase (periplasmic, n-C14:0)
   H2O + 1,2-ditetradecanoyl-sn-glycerol 3-phosphate → 1,2-Diacyl-sn-glycerol (ditetradecanoyl, n-C14:0) + Phosphate  (periplasm)
   Genes: pgpB [b1278]

169. Phospholipase A2 (phosphatidate, n-C14:0) (periplasm), EC 3.1.1.4
   H2O + 1,2-ditetradecanoyl-sn-glycerol 3-phosphate → 1-tetradecanoyl-sn-glycerol 3-phosphate + H+ + Tetradecanoate (n-C14:0)  (periplasm)
   Genes: pldA [b3821]

170. Lysophospholipase L1 (2-acylglycerophosphotidate, n-C14:0) (periplasm), EC 3.1.1.5
   1-tetradecanoyl-sn-glycerol 3-phosphate + H2O → Glycerol 3-phosphate + H+ + Tetradecanoate (n-C14:0)  (periplasm)
   Genes: tesA [b0494]

171. Phospholipase A1 (phosphatidate, n-C14:0) (periplasm), EC 3.1.1.32
   H2O + 1,2-ditetradecanoyl-sn-glycerol 3-phosphate → 2-tetradecanoyl-sn-glycerol 3-phosphate + Tetradecanoate (n-C14:0)  (periplasm)
   Genes: pldA [b3821]

172. Phospholipase A1 (phosphatidylglycerol, n-C14:0) (periplasm)
   H2O + Phosphatidylglycerol (ditetradecanoyl, n-C14:0) → 2-Acyl-sn-glycero-3-phosphoglycerol (n-C14:0) + H+ + Tetradecanoate (n-C14:0)  (periplasm)
   Genes: pldA [b3821]

173. Phospholipase A2 (phosphatidylglycerol, n-C14:0) (periplasm)
   H2O + Phosphatidylglycerol (ditetradecanoyl, n-C14:0) → 1-Acyl-sn-glycero-3-phosphoglycerol (n-C14:0) + H+ + Tetradecanoate (n-C14:0)  (periplasm)
   Genes: pldA [b3821]

174. Lysophospholipase L1 (2-acylglycerophosphoglycerol, n-C14:0) (periplasm)
   1-Acyl-sn-glycero-3-phosphoglycerol (n-C14:0) + H2O → Glycerophosphoglycerol + H+ + Tetradecanoate (n-C14:0)  (periplasm)
   Genes: tesA [b0494]

175. Cardiolipin synthase (periplasmic, n-C14:1)
   2 Phosphatidylglycerol (ditetradec-7-enoyl, n-C14:1) ⇌ Cardiolipin (tetratetradec-7-enoyl, n-C14:1) + Glycerol  (periplasm)
   Genes: clsB [b0789] or clsA [b1249]

176. Cardiolipin hydrolase (periplasm, n-C14:1)
   Cardiolipin (tetratetradec-7-enoyl, n-C14:1) + H2O → H+ + 1,2-ditetradec-7-enoyl-sn-glycerol 3-phosphate + Phosphatidylglycerol (ditetradec-7-enoyl, n-C14:1)  (periplasm)

177. Phosphatidate phosphatase (periplasmic, n-C14:1)
   H2O + 1,2-ditetradec-7-enoyl-sn-glycerol 3-phosphate → 1,2-Diacyl-sn-glycerol (ditetradec-7-enoyl, n-C14:1) + Phosphate  (periplasm)
   Genes: pgpB [b1278]

178. Phospholipase A2 (phosphatidate, n-C14:1) (periplasm), EC 3.1.1.4
   H2O + 1,2-ditetradec-7-enoyl-sn-glycerol 3-phosphate → 1-tetradec-7-enoyl-sn-glycerol 3-phosphate + H+ + Tetradecenoate (n-C14:1)  (periplasm)
   Genes: pldA [b3821]

179. Lysophospholipase L1 (2-acylglycerophosphotidate, n-C14:1) (periplasm), EC 3.1.1.5
   1-tetradec-7-enoyl-sn-glycerol 3-phosphate + H2O → Glycerol 3-phosphate + H+ + Tetradecenoate (n-C14:1)  (periplasm)
   Genes: tesA [b0494]

180. Phospholipase A1 (phosphatidate, n-C14:1) (periplasm), EC 3.1.1.32
   H2O + 1,2-ditetradec-7-enoyl-sn-glycerol 3-phosphate → 2-tetradec-7-enoyl-sn-glycerol 3-phosphate + Tetradecenoate (n-C14:1)  (periplasm)
   Genes: pldA [b3821]

181. Phospholipase A1 (phosphatidylglycerol, n-C14:1) (periplasm)
   H2O + Phosphatidylglycerol (ditetradec-7-enoyl, n-C14:1) → 2-Acyl-sn-glycero-3-phosphoglycerol (n-C14:1) + H+ + Tetradecenoate (n-C14:1)  (periplasm)
   Genes: pldA [b3821]

182. Phospholipase A2 (phosphatidylglycerol, n-C14:1) (periplasm)
   H2O + Phosphatidylglycerol (ditetradec-7-enoyl, n-C14:1) → 1-Acyl-sn-glycero-3-phosphoglycerol (n-C14:1) + H+ + Tetradecenoate (n-C14:1)  (periplasm)
   Genes: pldA [b3821]

183. Lysophospholipase L1 (2-acylglycerophosphoglycerol, n-C14:1) (periplasm)
   1-Acyl-sn-glycero-3-phosphoglycerol (n-C14:1) + H2O → Glycerophosphoglycerol + H+ + Tetradecenoate (n-C14:1)  (periplasm)
   Genes: tesA [b0494]

184. Cardiolipin synthase (periplasmic, n-C16:0)
   2 Phosphatidylglycerol (dihexadecanoyl, n-C16:0) ⇌ Cardiolipin (tetrahexadecanoyl, n-C16:0) + Glycerol  (periplasm)
   Genes: clsB [b0789] or clsA [b1249]

185. Cardiolipin hydrolase (periplasm, n-C16:0)
   Cardiolipin (tetrahexadecanoyl, n-C16:0) + H2O → H+ + 1,2-dihexadecanoyl-sn-glycerol 3-phosphate + Phosphatidylglycerol (dihexadecanoyl, n-C16:0)  (periplasm)

186. Phosphatidate phosphatase (periplasmic, n-C16:0), EC 3.1.3.4
   H2O + 1,2-dihexadecanoyl-sn-glycerol 3-phosphate → 1,2-Diacyl-sn-glycerol (dihexadecanoyl, n-C16:0) + Phosphate  (periplasm)
   Genes: pgpB [b1278]

187. Phospholipase A2 (phosphatidate, n-C16:0) (periplasm), EC 3.1.1.4
   H2O + 1,2-dihexadecanoyl-sn-glycerol 3-phosphate → 1-hexadecanoyl-sn-glycerol 3-phosphate + H+ + Hexadecanoate (n-C16:0)  (periplasm)
   Genes: pldA [b3821]

188. Lysophospholipase L1 (2-acylglycerophosphotidate, n-C16:0) (periplasm), EC 3.1.1.5
   1-hexadecanoyl-sn-glycerol 3-phosphate + H2O → Glycerol 3-phosphate + H+ + Hexadecanoate (n-C16:0)  (periplasm)
   Genes: tesA [b0494]

189. Phospholipase A1 (phosphatidate, n-C16:0) (periplasm), EC 3.1.1.32
   H2O + 1,2-dihexadecanoyl-sn-glycerol 3-phosphate → 2-hexadecanoyl-sn-glycerol 3-phosphate + Hexadecanoate (n-C16:0)  (periplasm)
   Genes: pldA [b3821]

190. Phospholipase A1 (phosphatidylglycerol, n-C16:0) (periplasm)
   H2O + Phosphatidylglycerol (dihexadecanoyl, n-C16:0) → 2-Acyl-sn-glycero-3-phosphoglycerol (n-C16:0) + H+ + Hexadecanoate (n-C16:0)  (periplasm)
   Genes: pldA [b3821]

191. Phospholipase A2 (phosphatidylglycerol, n-C16:0) (periplasm)
   H2O + Phosphatidylglycerol (dihexadecanoyl, n-C16:0) → 1-Acyl-sn-glycero-3-phosphoglycerol (n-C16:0) + H+ + Hexadecanoate (n-C16:0)  (periplasm)
   Genes: pldA [b3821]

192. Lysophospholipase L1 (2-acylglycerophosphoglycerol, n-C16:0) (periplasm)
   1-Acyl-sn-glycero-3-phosphoglycerol (n-C16:0) + H2O → Glycerophosphoglycerol + H+ + Hexadecanoate (n-C16:0)  (periplasm)
   Genes: tesA [b0494]

193. Cardiolipin synthase (periplasmic, n-C16:1)
   2 Phosphatidylglycerol (dihexadec-9-enoyl, n-C16:1) ⇌ Cardiolipin (tetrahexadec-9-enoyl, n-C16:1) + Glycerol  (periplasm)
   Genes: clsA [b1249] or clsB [b0789]

194. Cardiolipin hydrolase (periplasm, n-C16:1)
   Cardiolipin (tetrahexadec-9-enoyl, n-C16:1) + H2O → H+ + 1,2-dihexadec-9-enoyl-sn-glycerol 3-phosphate + Phosphatidylglycerol (dihexadec-9-enoyl, n-C16:1)  (periplasm)

195. Phosphatidate phosphatase (periplasmic, n-C16:1)
   H2O + 1,2-dihexadec-9-enoyl-sn-glycerol 3-phosphate → 1,2-Diacyl-sn-glycerol (dihexadec-9-enoyl, n-C16:1) + Phosphate  (periplasm)
   Genes: pgpB [b1278]

196. Phospholipase A2 (phosphatidate, n-C16:1) (periplasm)
   H2O + 1,2-dihexadec-9-enoyl-sn-glycerol 3-phosphate → 1-hexadec-9-enoyl-sn-glycerol 3-phosphate + H+ + Hexadecenoate (n-C16:1)  (periplasm)
   Genes: pldA [b3821]

197. Lysophospholipase L1 (2-acylglycerophosphotidate, n-C16:1) (periplasm)
   1-hexadec-9-enoyl-sn-glycerol 3-phosphate + H2O → Glycerol 3-phosphate + H+ + Hexadecenoate (n-C16:1)  (periplasm)
   Genes: tesA [b0494]

198. Phospholipase A1 (phosphatidate, n-C16:1) (periplasm)
   H2O + 1,2-dihexadec-9-enoyl-sn-glycerol 3-phosphate → 2-hexadec-9-enoyl-sn-glycerol 3-phosphate + Hexadecenoate (n-C16:1)  (periplasm)
   Genes: pldA [b3821]

199. Phospholipase A1 (phosphatidylglycerol, n-C16:1) (periplasm)
   H2O + Phosphatidylglycerol (dihexadec-9-enoyl, n-C16:1) → 2-Acyl-sn-glycero-3-phosphoglycerol (n-C16:1) + H+ + Hexadecenoate (n-C16:1)  (periplasm)
   Genes: pldA [b3821]

200. Phospholipase A2 (phosphatidylglycerol, n-C16:1) (periplasm)
   H2O + Phosphatidylglycerol (dihexadec-9-enoyl, n-C16:1) → 1-Acyl-sn-glycero-3-phosphoglycerol (n-C16:1) + H+ + Hexadecenoate (n-C16:1)  (periplasm)
   Genes: pldA [b3821]

201. Lysophospholipase L1 (2-acylglycerophosphoglycerol, n-C16:1) (periplasm)
   1-Acyl-sn-glycero-3-phosphoglycerol (n-C16:1) + H2O → Glycerophosphoglycerol + H+ + Hexadecenoate (n-C16:1)  (periplasm)
   Genes: tesA [b0494]

202. Cardiolipin synthase (periplasmic, n-C18:0)
   2 Phosphatidylglycerol (dioctadecanoyl, n-C18:0) ⇌ Cardiolipin (tetraoctadecanoyl, n-C18:0) + Glycerol  (periplasm)
   Genes: clsB [b0789] or clsA [b1249]

203. Cardiolipin hydrolase (periplasm, n-C18:0)
   Cardiolipin (tetraoctadecanoyl, n-C18:0) + H2O → H+ + 1,2-dioctadecanoyl-sn-glycerol 3-phosphate + Phosphatidylglycerol (dioctadecanoyl, n-C18:0)  (periplasm)

204. Phosphatidate phosphatase (periplasmic, n-C18:0)
   H2O + 1,2-dioctadecanoyl-sn-glycerol 3-phosphate → 1,2-Diacyl-sn-glycerol (dioctadecanoyl, n-C18:0) + Phosphate  (periplasm)
   Genes: pgpB [b1278]

205. Phospholipase A2 (phosphatidate, n-C18:0) (periplasm), EC 3.1.1.4
   H2O + 1,2-dioctadecanoyl-sn-glycerol 3-phosphate → 1-octadecanoyl-sn-glycerol 3-phosphate + H+ + Octadecanoate (n-C18:0)  (periplasm)
   Genes: pldA [b3821]

206. Lysophospholipase L1 (2-acylglycerophosphotidate, n-C18:0) (periplasm), EC 3.1.1.5
   1-octadecanoyl-sn-glycerol 3-phosphate + H2O → Glycerol 3-phosphate + H+ + Octadecanoate (n-C18:0)  (periplasm)
   Genes: tesA [b0494]

207. Phospholipase A1 (phosphatidate, n-C18:0) (periplasm), EC 3.1.1.32
   H2O + 1,2-dioctadecanoyl-sn-glycerol 3-phosphate → 2-octadecanoyl-sn-glycerol 3-phosphate + Octadecanoate (n-C18:0)  (periplasm)
   Genes: pldA [b3821]

208. Phospholipase A1 (phosphatidylglycerol, n-C18:0) (periplasm)
   H2O + Phosphatidylglycerol (dioctadecanoyl, n-C18:0) → 2-Acyl-sn-glycero-3-phosphoglycerol (n-C18:0) + H+ + Octadecanoate (n-C18:0)  (periplasm)
   Genes: pldA [b3821]

209. Phospholipase A2 (phosphatidylglycerol, n-C18:0) (periplasm)
   H2O + Phosphatidylglycerol (dioctadecanoyl, n-C18:0) → 1-Acyl-sn-glycero-3-phosphoglycerol (n-C18:0) + H+ + Octadecanoate (n-C18:0)  (periplasm)
   Genes: pldA [b3821]

210. Lysophospholipase L1 (2-acylglycerophosphoglycerol, n-C18:0) (periplasm)
   1-Acyl-sn-glycero-3-phosphoglycerol (n-C18:0) + H2O → Glycerophosphoglycerol + H+ + Octadecanoate (n-C18:0)  (periplasm)
   Genes: tesA [b0494]

211. Cardiolipin synthase (periplasmic, n-C18:1)
   2 Phosphatidylglycerol (dioctadec-11-enoyl, n-C18:1) ⇌ Cardiolipin (tetraoctadec-11-enoyl, n-C18:1) + Glycerol  (periplasm)
   Genes: clsB [b0789] or clsA [b1249]

212. Cardiolipin hydrolase (periplasm, n-C18:1)
   Cardiolipin (tetraoctadec-11-enoyl, n-C18:1) + H2O → H+ + 1,2-dioctadec-11-enoyl-sn-glycerol 3-phosphate + Phosphatidylglycerol (dioctadec-11-enoyl, n-C18:1)  (periplasm)

213. Phosphatidate phosphatase (periplasmic, n-C18:1)
   H2O + 1,2-dioctadec-11-enoyl-sn-glycerol 3-phosphate → 1,2-Diacyl-sn-glycerol (dioctadec-11-enoyl, n-C18:1) + Phosphate  (periplasm)
   Genes: pgpB [b1278]

214. Phospholipase A2 (phosphatidate, n-C18:1) (periplasm)
   H2O + 1,2-dioctadec-11-enoyl-sn-glycerol 3-phosphate → 1-octadec-11-enoyl-sn-glycerol 3-phosphate + H+ + Octadecenoate (n-C18:1)  (periplasm)
   Genes: pldA [b3821]

215. Lysophospholipase L1 (2-acylglycerophosphotidate, n-C18:1) (periplasm)
   1-octadec-11-enoyl-sn-glycerol 3-phosphate + H2O → Glycerol 3-phosphate + H+ + Octadecenoate (n-C18:1)  (periplasm)
   Genes: tesA [b0494]

216. Phospholipase A1 (phosphatidate, n-C18:1) (periplasm)
   H2O + 1,2-dioctadec-11-enoyl-sn-glycerol 3-phosphate → 2-octadec-11-enoyl-sn-glycerol 3-phosphate + Octadecenoate (n-C18:1)  (periplasm)
   Genes: pldA [b3821]

217. Phospholipase A1 (phosphatidylglycerol, n-C18:1) (periplasm)
   H2O + Phosphatidylglycerol (dioctadec-11-enoyl, n-C18:1) → 2-Acyl-sn-glycero-3-phosphoglycerol (n-C18:1) + H+ + Octadecenoate (n-C18:1)  (periplasm)
   Genes: pldA [b3821]

218. Phospholipase A2 (phosphatidylglycerol, n-C18:1) (periplasm)
   H2O + Phosphatidylglycerol (dioctadec-11-enoyl, n-C18:1) → 1-Acyl-sn-glycero-3-phosphoglycerol (n-C18:1) + H+ + Octadecenoate (n-C18:1)  (periplasm)
   Genes: pldA [b3821]

219. Lysophospholipase L1 (2-acylglycerophosphoglycerol, n-C18:1) (periplasm)
   1-Acyl-sn-glycero-3-phosphoglycerol (n-C18:1) + H2O → Glycerophosphoglycerol + H+ + Octadecenoate (n-C18:1)  (periplasm)
   Genes: tesA [b0494]

220. Phosphatidylglycerol phosphate phosphatase (periplasm, n-C14:0)
   H2O + Phosphatidylglycerophosphate (ditetradecanoyl, n-C14:0) → Phosphatidylglycerol (ditetradecanoyl, n-C14:0) + Phosphate  (periplasm)
   Genes: pgpA [b0418] or pgpB [b1278]

221. Phosphatidylglycerol phosphate phosphatase (periplasm, n-C14:1)
   H2O + Phosphatidylglycerophosphate (ditetradec-7-enoyl, n-C14:1) → Phosphatidylglycerol (ditetradec-7-enoyl, n-C14:1) + Phosphate  (periplasm)
   Genes: pgpA [b0418] or pgpB [b1278]

222. Phosphatidylglycerol phosphate phosphatase (periplasm, n-C16:0), EC 3.1.3.27
   H2O + Phosphatidylglycerophosphate (dihexadecanoyl, n-C16:0) → Phosphatidylglycerol (dihexadecanoyl, n-C16:0) + Phosphate  (periplasm)
   Genes: pgpA [b0418] or pgpB [b1278]

223. Phosphatidylglycerol phosphate phosphatase (periplasm, n-C16:1), EC 3.1.3.27
   H2O + Phosphatidylglycerophosphate (dihexadec-9-enoyl, n-C16:1) → Phosphatidylglycerol (dihexadec-9-enoyl, n-C16:1) + Phosphate  (periplasm)
   Genes: pgpA [b0418] or pgpB [b1278]

224. Phosphatidylglycerol phosphate phosphatase (periplasm, n-C18:0), EC 3.1.3.27
   H2O + Phosphatidylglycerophosphate (dioctadecanoyl, n-C18:0) → Phosphatidylglycerol (dioctadecanoyl, n-C18:0) + Phosphate  (periplasm)
   Genes: pgpA [b0418] or pgpB [b1278]

225. Phosphatidylglycerol phosphate phosphatase (periplasm, n-C18:1), EC 3.1.3.27
   H2O + Phosphatidylglycerophosphate (dioctadec-11-enoyl, n-C18:1) → Phosphatidylglycerol (dioctadec-11-enoyl, n-C18:1) + Phosphate  (periplasm)
   Genes: pgpA [b0418] or pgpB [b1278]

226. Phospholipase A2 (phosphatidylethanolamine, n-C12:0) (periplasm)
   H2O + Phosphatidylethanolamine (didodecanoyl, n-C12:0) → 1-Acyl-sn-glycero-3-phosphoethanolamine (n-C12:0) + Dodecanoate (n-C12:0) + H+  (periplasm)
   Genes: pldA [b3821]

227. Lysophospholipase L1 (2-acylglycerophosphoethanolamine, n-C12:0) (periplasm)
   1-Acyl-sn-glycero-3-phosphoethanolamine (n-C12:0) + H2O → Dodecanoate (n-C12:0) + Sn-Glycero-3-phosphoethanolamine + H+  (periplasm)
   Genes: tesA [b0494]

228. Glycerophosphodiester phosphodiesterase (Glycerophosphoethanolamine), EC 3.1.4.46, 3.1.4.2
   Sn-Glycero-3-phosphoethanolamine + H2O → Ethanolamine + Glycerol 3-phosphate + H+  (periplasm)
   Genes: glpQ [b2239]

229. Phospholipase A2 (phosphatidylethanolamine, n-C14:0) (periplasm)
   H2O + Phosphatidylethanolamine (ditetradecanoyl, n-C14:0) → 1-Acyl-sn-glycero-3-phosphoethanolamine (n-C14:0) + H+ + Tetradecanoate (n-C14:0)  (periplasm)
   Genes: pldA [b3821]

230. Lysophospholipase L1 (2-acylglycerophosphoethanolamine, n-C14:0) (periplasm)
   1-Acyl-sn-glycero-3-phosphoethanolamine (n-C14:0) + H2O → Sn-Glycero-3-phosphoethanolamine + H+ + Tetradecanoate (n-C14:0)  (periplasm)
   Genes: tesA [b0494]

231. Phospholipase A2 (phosphatidylethanolamine, n-C14:1) (periplasm)
   H2O + Phosphatidylethanolamine (ditetradec-7-enoyl, n-C14:1) → 1-Acyl-sn-glycero-3-phosphoethanolamine (n-C14:1) + H+ + Tetradecenoate (n-C14:1)  (periplasm)
   Genes: pldA [b3821]

232. Lysophospholipase L1 (2-acylglycerophosphoethanolamine, n-C14:1) (periplasm)
   1-Acyl-sn-glycero-3-phosphoethanolamine (n-C14:1) + H2O → Sn-Glycero-3-phosphoethanolamine + H+ + Tetradecenoate (n-C14:1)  (periplasm)
   Genes: tesA [b0494]

233. Phospholipase A2 (phosphatidylethanolamine, n-C16:0) (periplasm)
   H2O + Phosphatidylethanolamine (dihexadecanoyl, n-C16:0) → 1-Acyl-sn-glycero-3-phosphoethanolamine (n-C16:0) + H+ + Hexadecanoate (n-C16:0)  (periplasm)
   Genes: pldA [b3821]

234. Lysophospholipase L1 (2-acylglycerophosphoethanolamine, n-C16:0) (periplasm)
   1-Acyl-sn-glycero-3-phosphoethanolamine (n-C16:0) + H2O → Sn-Glycero-3-phosphoethanolamine + H+ + Hexadecanoate (n-C16:0)  (periplasm)
   Genes: tesA [b0494]

235. Phospholipase A2 (phosphatidylethanolamine, n-C16:1) (periplasm)
   H2O + Phosphatidylethanolamine (dihexadec-9enoyl, n-C16:1) → 1-Acyl-sn-glycero-3-phosphoethanolamine (n-C16:1) + H+ + Hexadecenoate (n-C16:1)  (periplasm)
   Genes: pldA [b3821]

236. Lysophospholipase L1 (2-acylglycerophosphoethanolamine, n-C16:1) (periplasm)
   1-Acyl-sn-glycero-3-phosphoethanolamine (n-C16:1) + H2O → Sn-Glycero-3-phosphoethanolamine + H+ + Hexadecenoate (n-C16:1)  (periplasm)
   Genes: tesA [b0494]

237. Phospholipase A2 (phosphatidylethanolamine, n-C18:0) (periplasm)
   H2O + Phosphatidylethanolamine (dioctadecanoyl, n-C18:0) → 1-Acyl-sn-glycero-3-phosphoethanolamine (n-C18:0) + H+ + Octadecanoate (n-C18:0)  (periplasm)
   Genes: pldA [b3821]

238. Lysophospholipase L1 (2-acylglycerophosphoethanolamine, n-C18:0) (periplasm)
   1-Acyl-sn-glycero-3-phosphoethanolamine (n-C18:0) + H2O → Sn-Glycero-3-phosphoethanolamine + H+ + Octadecanoate (n-C18:0)  (periplasm)
   Genes: tesA [b0494]

239. Phospholipase A2 (phosphatidylethanolamine, n-C18:1) (periplasm)
   H2O + Phosphatidylethanolamine (dioctadec-11-enoyl, n-C18:1) → 1-Acyl-sn-glycero-3-phosphoethanolamine (n-C18:1) + H+ + Octadecenoate (n-C18:1)  (periplasm)
   Genes: pldA [b3821]

240. Lysophospholipase L1 (2-acylglycerophosphoethanolamine, n-C18:1) (periplasm)
   1-Acyl-sn-glycero-3-phosphoethanolamine (n-C18:1) + H2O → Sn-Glycero-3-phosphoethanolamine + H+ + Octadecenoate (n-C18:1)  (periplasm)
   Genes: tesA [b0494]

241. Phospholipase A1 (phosphatidylethanolamine, n-C12:0) (periplasm)
   H2O + Phosphatidylethanolamine (didodecanoyl, n-C12:0) → 2-Acyl-sn-glycero-3-phosphoethanolamine (n-C12:0) + Dodecanoate (n-C12:0) + H+  (periplasm)
   Genes: pldA [b3821]

242. Phospholipase A1 (phosphatidylethanolamine, n-C14:0) (periplasm)
   H2O + Phosphatidylethanolamine (ditetradecanoyl, n-C14:0) → 2-Acyl-sn-glycero-3-phosphoethanolamine (n-C14:0) + H+ + Tetradecanoate (n-C14:0)  (periplasm)
   Genes: pldA [b3821]

243. Phospholipase A1 (phosphatidylethanolamine, n-C14:1) (periplasm)
   H2O + Phosphatidylethanolamine (ditetradec-7-enoyl, n-C14:1) → 2-Acyl-sn-glycero-3-phosphoethanolamine (n-C14:1) + H+ + Tetradecenoate (n-C14:1)  (periplasm)
   Genes: pldA [b3821]

244. Phospholipase A1 (phosphatidylethanolamine, n-C16:0) (periplasm), EC 3.1.1.32
   H2O + Phosphatidylethanolamine (dihexadecanoyl, n-C16:0) → 2-Acyl-sn-glycero-3-phosphoethanolamine (n-C16:0) + H+ + Hexadecanoate (n-C16:0)  (periplasm)
   Genes: pldA [b3821]

245. Phospholipase A1 (phosphatidylethanolamine, n-C16:1) (periplasm)
   H2O + Phosphatidylethanolamine (dihexadec-9enoyl, n-C16:1) → 2-Acyl-sn-glycero-3-phosphoethanolamine (n-C16:1) + H+ + Hexadecenoate (n-C16:1)  (periplasm)
   Genes: pldA [b3821]

246. Phospholipase A1 (phosphatidylethanolamine, n-C18:0) (periplasm), EC 3.1.1.32
   H2O + Phosphatidylethanolamine (dioctadecanoyl, n-C18:0) → 2-Acyl-sn-glycero-3-phosphoethanolamine (n-C18:0) + H+ + Octadecanoate (n-C18:0)  (periplasm)
   Genes: pldA [b3821]